2,4,5,3',4'-pentabromobiphenyl
Mus musculus, Comparative Toxicogenomics Database, MeSH C035354

2,4,5,3',4'-pentabromobiphenyl analog results in increased activity of protein:
- Ahr (PMID 28669845)
